urate conversion to allantoin I (MetaCyc pathway; reactions matched in BKMS-react)

1. urate + dioxygen + H2O = (S)-5-hydroxyisourate + hydrogen peroxide
   enzyme: factor-independent urate hydroxylase (EC 1.7.3.3) [Mus musculus Uox; Arabidopsis thaliana At2g26230; Bacillus subtilis subsp. subtilis str. 168 pucL]
   note: natural substrates
   ids: MetaCyc URATE-OXIDASE-RXN
2. (S)-5-hydroxyisourate + H2O = (S)-2-oxo-4-hydroxy-4-carboxy-5-ureidoimidazoline + H+
   enzyme: hydroxyisourate hydrolase (EC 3.5.2.17) [Mus musculus Urah; Escherichia coli K-12 hiuH; Arabidopsis thaliana TTL; Bacillus subtilis subsp. subtilis str. 168 pucM]
   note: natural substrates
   ids: MetaCyc 3.5.2.17-RXN
3. H+ + (S)-2-oxo-4-hydroxy-4-carboxy-5-ureidoimidazoline = (S)-(+)-allantoin + CO2
   enzyme: 2-oxo-4-hydroxy-4-carboxy-5-ureidoimidazoline decarboxylase (EC 4.1.1.97) [Homo sapiens URAD; Mus musculus Urad; Arabidopsis thaliana TTL; Bacillus subtilis subsp. subtilis str. 168 pucL]
   note: natural substrates
   ids: MetaCyc RXN-6201
Gene names in square brackets are Swiss-Prot proteins with that EC number.